MNXR194283: reaction in the MetaNetX namespace

Reaction: 4-[(1R,2R,4aS,5S,8aR)-2-[(2R,3R,5E,7E)-3-ethyl-2-hydroxy-5,7-dimethylnona-5,7-dien-1-yl]-5-hydroxy-1-methyl-1,2,4a,5,6,7,8,8a-octahydronaphthalene-1-carbonyl]-2-methylidene-5-oxo-2,5-dihydro-1H-pyrrol-3-olate = (1S,3R,6R,8R,9R,11R,14S,15S,19R,20R)-8-ethyl-9,15-dihydroxy-3,4,6,20-tetramethyl-21,23-dioxo-24-azapentacyclo[20.2.1.0(1,6).0(11,20).0(14,19)]pentacosa-4,12,22(25)-trien-25-olate
Mass and charge balanced.

The same reaction in each source database:
- Rhea 64480: 4-[(1R,2R,4aS,5S,8aR)-2-[(2R,3R,5E,7E)-3-ethyl-2-hydroxy-5,7-dimethylnona-5,7-dien-1-yl]-5-hydroxy-1-methyl-1,2,4a,5,6,7,8,8a-octahydronaphthalene-1-carbonyl]-2-methylidene-5-oxo-2,5-dihydro-1H-pyrrol-3-olate = (1S,3R,6R,8R,9R,11R,14S,15S,19R,20R)-8-ethyl-9,15-dihydroxy-3,4,6,20-tetramethyl-21,23-dioxo-24-azapentacyclo[20.2.1.0(1,6).0(11,20).0(14,19)]pentacosa-4,12,22(25)-trien-25-olate
